Organism: Homo sapiens

## Subunits
NADH-ubiquinone oxidoreductase chain 1 (MT-ND1, UniProt P03886), EC 1.6.5.3. Core subunit of the mitochondrial membrane respiratory chain NADH dehydrogenase (Complex I) that is believed to belong to the minimal assembly required for catalysis. Complex I functions in the transfer of electrons from NADH to the respiratory chain. The immediate electron acceptor for the enzyme is believed to be ubiquinone (By similarity).
NADH dehydrogenase [ubiquinone] 1 alpha subcomplex subunit 2 (NDUFA2, UniProt O43678). Accessory subunit of the mitochondrial membrane respiratory chain NADH dehydrogenase (Complex I), that is believed not to be involved in catalysis. Complex I functions in the transfer of electrons from NADH to the respiratory chain. The immediate electron acceptor for the enzyme is believed to be ubiquinone
NADH dehydrogenase [ubiquinone] 1 alpha subcomplex subunit 9, mitochondrial (NDUFA9, UniProt Q16795). Accessory subunit of the mitochondrial membrane respiratory chain NADH dehydrogenase (Complex I), that is believed not to be involved in catalysis. Complex I functions in the transfer of electrons from NADH to the respiratory chain. The immediate electron acceptor for the enzyme is believed to be ubiquinone
NADH dehydrogenase [ubiquinone] iron-sulfur protein 2, mitochondrial (NDUFS2, UniProt O75306), EC 1.6.5.3; 1.6.99.3. Core subunit of the mitochondrial membrane respiratory chain NADH dehydrogenase (Complex I) that is believed to belong to the minimal assembly required for catalysis. Complex I functions in the transfer of electrons from NADH to the respiratory chain. The immediate electron acceptor for the enzyme is believed to be ubiquinone (By similarity).
NADH dehydrogenase [ubiquinone] iron-sulfur protein 3, mitochondrial (NDUFS3, UniProt O75489), EC 1.6.5.3; 1.6.99.3. Core subunit of the mitochondrial membrane respiratory chain NADH dehydrogenase (Complex I) that is believed to belong to the minimal assembly required for catalysis. Complex I functions in the transfer of electrons from NADH to the respiratory chain. The immediate electron acceptor for the enzyme is believed to be ubiquinone (By similarity).

Enzyme or complex: Respiratory chain complex I (intermediate V/380kD and VI/480kD), mitochondrial